# flhBAE

Organism: Escherichia coli K-12 MG1655
Source: RegulonDB 14.5
Location: 1962580-1966191, reverse strand
Promoter sequences: the transcription start is the capital letter

Genes in order:
1. flhB (b1880): flagellar biosynthesis protein FlhB
2. flhA (b1879): flagellar biosynthesis protein FlhA
3. flhE (b1878): flagellar protein FlhE

Transcription units:
- flhB, flhA, flhE, from promoter flhBp (sigma70), start -25 from flhB, sequence cgcctgttttgccccttactcaaaccattgaacgctttgcgctctggcatcattcacgctTaatactctttccaggattgg; activated by FlhDC. Weak evidence, PMID 31271063, 7961507.
